Organism: Homo sapiens

Regulation collected from pathway and interaction resources:
1. TNK2 (Activated CDC42 kinase 1) acts on [this gene product] [HPRD, PhosphoPoint, SPIKE; PMID 16169070]

Intercellular roles and location: intracellular

Target: RASGEF1C
Identifier: Q8N431
Protein name: Ras-GEF domain-containing family member 1C